VDR (vitamin D receptor)
Homo sapiens, HTRIdb

Content: experimentally verified transcription factor binding to human genes, grouped by technique and paper

Chromatin Immunoprecipitation, PMID 15064717 (2):
CDKN1B, SP1

Chromatin Immunoprecipitation, PMID 16518840 (1):
IFI27

Chromatin Immunoprecipitation, PMID 17368189 (1):
CYP24A1

Chromatin Immunoprecipitation, PMID 17433303 (1):
- PLD1 (phospholipase D1)

Chromatin Immunoprecipitation, PMID 18348143 (1):
- G6PD (glucose-6-phosphate dehydrogenase)

Chromatin Immunoprecipitation, PMID 19056816 (1):
AMH

Chromatin Immunoprecipitation, PMID 19837082 (1):
ALOX5

Chromatin Immunoprecipitation, PMID 20691220 (1):
- IL10 (interleukin 10)

Chromatin Immunoprecipitation, PMID 21458521 (1):
- EGFR (epidermal growth factor receptor)

Electrophoretic Mobility Shift Assay, PMID 19106115 (1):
CYP7A1

Electrophoretic Mobility Shift Assay, PMID 19712670 (1):
CYP3A4
